3-dihydroxy-6-methyl-7-(phenylmethyl)-4-propylnaphthalene-1-carboxylic acid
organism not stated, Comparative Toxicogenomics Database, MeSH C547455

3-dihydroxy-6-methyl-7-(phenylmethyl)-4-propylnaphthalene-1-carboxylic acid results in decreased activity of protein:
- LDHA (PMID 21332213)
